24,25-epoxycholesterol
Homo sapiens, Comparative Toxicogenomics Database, MeSH C028358

24,25-epoxycholesterol results in increased expression of mRNA:
- ABCA1, CXCL8, ICAM1, SELE, TNFSF15, VCAM1 (PMID 19426978)

24,25-epoxycholesterol results in decreased expression of protein:
- CD1A, CD36, CD80 (PMID 17475839)

24,25-epoxycholesterol results in increased expression of protein:
- CD86 (PMID 17475839)

24,25-epoxycholesterol results in decreased expression of mRNA:
- NOS3 (PMID 19426978)

Interactions in context:
- 24,25-epoxycholesterol promotes the reaction [Lipopolysaccharides results in increased expression of ICAM1 mRNA] (PMID 19426978)
- NR1H3 protein promotes the reaction [24,25-epoxycholesterol results in increased abundance of Lipids] (PMID 20079722)
- 24,25-epoxycholesterol promotes the reaction [Lipopolysaccharides results in increased expression of SELE mRNA] (PMID 19426978)
- 24,25-epoxycholesterol promotes the reaction [Lipopolysaccharides results in increased expression of VCAM1 mRNA] (PMID 19426978)
